Ncoa1, nuclear receptor coactivator 1 (Rattus norvegicus)
=========================================================

Lipid-related gene in the LIPID MAPS Proteome Database (LMP013367). Gene ID 313929. UniProt D4A3Q3.

Synonyms: SRC-1;
Alternate names: nuclear receptor coactivator 1; steroid receptor coactivator 1;
Map Location: 6q14
Similarity: Contains 1 basic helix-loop-helix (bHLH) domain
Similarity: Contains bHLH (basic helix-loop-helix) domain
KEGG pathways: Thyroid hormone signaling pathway
Reactome pathways: Activation of gene expression by SREBF (SREBP); BMAL1:CLOCK,NPAS2 activates circadian gene expression; Bile acid and bile salt metabolism; Biological oxidations; Circadian Clock; Cytochrome P450 - arranged by substrate type; Developmental Biology; Endogenous sterols; Fatty acid, triacylglycerol, and ketone body metabolism; Gene Expression; Generic Transcription Pathway; Metabolism; Metabolism of lipids and lipoproteins; Mitochondrial biogenesis; Organelle biogenesis and maintenance; PPARA activates gene expression; Phase 1 - Functionalization of compounds; REV-ERBA represses gene expression; RORA activates circadian gene expression; Recycling of bile acids and salts; Regulation of cholesterol biosynthesis by SREBP (SREBF); Regulation of lipid metabolism by Peroxisome proliferator-activated receptor alpha (PPARalpha); Synthesis of bile acids and bile salts; Synthesis of bile acids and bile salts via 27-hydroxycholesterol; Synthesis of bile acids and bile salts via 7alpha-hydroxycholesterol; Transcriptional activation of mitochondrial biogenesis; Transcriptional regulation of white adipocyte differentiation; YAP1- and WWTR1 (TAZ)-stimulated gene expression
GO function: RNA polymerase II regulatory region DNA binding (IDA); chromatin binding (IEA); estrogen receptor binding (IPI); histone acetyltransferase activity (IEA); ligand-dependent nuclear receptor binding (IPI); ligand-dependent nuclear receptor transcription coactivator activity (IEA); progesterone receptor binding (IPI); protein complex binding (IPI); retinoic acid receptor binding (IPI); retinoid X receptor binding (IPI); signal transducer activity (IEA); transcription factor binding (IPI)
GO process: cellular response to hormone stimulus (IMP); cerebellum development (IEP); cerebral cortex development (IEP); hippocampus development (IEP); histone H4 acetylation (IEA); hypothalamus development (IEP); labyrinthine layer morphogenesis (IEA); lactation (IEP); male gonad development (IEP); male mating behavior (IMP); ovulation cycle (IEP); positive regulation of apoptotic process (IEA); positive regulation of female receptivity (IMP); positive regulation of neuron differentiation (IEA); positive regulation of transcription from RNA polymerase II promoter (IMP); positive regulation of transcription from RNA polymerase II promoter by galactose (IEA); regulation of cellular response to drug (IEA); response to estradiol (IMP); response to hormone (IEP); response to progesterone (IMP); response to retinoic acid (IMP); transcription, DNA-templated (IEA)
GO component: cytoplasm (IDA); neuron projection (IDA); nuclear chromatin (IEA); nucleus (IDA)
Domains: Domain of unknown function DUF1518; Myc-type, basic helix-loop-helix (bHLH) domain; Nuclear receptor coactivator; Nuclear receptor coactivator 1; Nuclear receptor coactivator Src-1; Nuclear receptor coactivator, Ncoa-type, interlocking; Nuclear receptor coactivator, interlocking; PAS domain; PAS_fold; Steroid receptor coactivator